Phosphoglycerate mutase 3 (GPM3, YOL056W, UniProt Q12326); also called PGAM 3, BPG-dependent PGAM 3, MPGM 3, Phosphoglyceromutase 3

Organism: Saccharomyces cerevisiae S288C
EC: 5.4.2.11
General function: Involved in catalytic activity
Specific function: Could be non-functional

Pathways:
Glycolysis / Gluconeogenesis (ec00010); Methane metabolism (ec00680)

Metabolites:
3-Phosphoglyceric acid; 2,3-bisphospho-D-glyceric acid; 2-phospho-D-glyceric acid; 3-phospho-D-glyceric acid; 2-phospho-d-glycerate

Gene Ontology:
Function: isomerase activity; intramolecular transferase activity; intramolecular transferase activity, phosphotransferases; catalytic activity
Process: hexose metabolic process; glucose metabolic process; glucose catabolic process; glycolysis; metabolic process; small molecule metabolic process; alcohol metabolic process; monosaccharide metabolic process

References:
PMID 8789261, PMID 9169874, PMID 9544241, PMID 14562106